Reaction: glycyl-tRNA:undecaprenyl-diphospho-N-acetylmuramoyl-(N-acetylglucosamine)-L-alanyl-D-isoglutaminyl-L-lysyl-D-alanyl-D-alanine N6-glycyltransferase
KEGG reaction R08776

Equation:
Glycyl-tRNA(Gly) + Undecaprenyl-diphospho-N-acetylmuramoyl-(N-acetylglucosamine)-L-alanyl-D-isoglutaminyl-L-lysyl-D-alanyl-D-alanine <=> tRNA(Gly) + Undecaprenyl-diphospho-N-acetylmuramoyl-(N-acetylglucosamine)-L-alanyl-D-isoglutaminyl-L-lysyl-(glycyl)-D-alanyl-D-alanine

Compounds:
tRNA(Gly) (C01642)
Glycyl-tRNA(Gly) (C02412, C12H20NO11PR2(C5H8O6PR)n)
Undecaprenyl-diphospho-N-acetylmuramoyl-(N-acetylglucosamine)-L-alanyl-D-isoglutaminyl-L-lysyl-D-alanyl-D-alanine (C05894, C94H157N9O25P2)
Undecaprenyl-diphospho-N-acetylmuramoyl-(N-acetylglucosamine)-L-alanyl-D-isoglutaminyl-L-lysyl-(glycyl)-D-alanyl-D-alanine (C17541, C96H160N10O26P2)

Substrate-product pairs:
tRNA(Gly) / Glycyl-tRNA(Gly) (RC00055)
Undecaprenyl-diphospho-N-acetylmuramoyl-(N-acetylglucosamine)-L-alanyl-D-isoglutaminyl-L-lysyl-D-alanyl-D-alanine / Undecaprenyl-diphospho-N-acetylmuramoyl-(N-acetylglucosamine)-L-alanyl-D-isoglutaminyl-L-lysyl-(glycyl)-D-alanyl-D-alanine (RC00096)

Pathways:
Peptidoglycan biosynthesis (map00550)
Metabolic pathways (map01100)

Enzymes:
lipid II:glycine glycyltransferase (EC 2.3.2.16)

Orthologs:
peptidoglycan pentaglycine glycine transferase (the first glycine) (femX, fmhB, K11693)

Cross-references:
RHEA: 30438
